iEcE24377_1341: Translation
Organism: Escherichia coli O139:H28 str. E24377A
1 reaction and 1 gene.

1. Pseudouridylate synthase
   2 H+ + Alpha-D-Ribose 5-phosphate + Uracil => H2O + Pseudouridine 5 phosphate C9H11N2O9P  (cytosol)
   Genes: rluD [EcE24377A_2880]